Protocadherin gamma-A2 (gene PCDHGA2, UniProt Q9Y5H1, HMDBP07911, locus 5q31); also called PCDH-gamma-A2

Organism: Homo sapiens
Location: Cell membrane; Single-pass type I membrane protein
General function: Involved in calcium ion binding
Specific function: Potential calcium-dependent cell-adhesion protein. May be involved in the establishment and maintenance of specific neuronal connections in the brain
Domains: Cadherin (PF00028), Cadherin_2 (PF08266)

Associated metabolites
Calcium

Gene Ontology
Component: cell part; membrane; plasma membrane
Function: ion binding; cation binding; metal ion binding; binding; calcium ion binding
Process: cellular process; cell adhesion; cell-cell adhesion; homophilic cell adhesion

References
PMID 15489334, PMID 10380929